Regulated operon: ccpA-motPS
Species: Bacillus subtilis 168
Database: DBTBS 4.1

Genes
Genes Synonyms Direction Genome position Function COG ID
ccpA alsA - 3044165..3045169 COG1609K
ytxD motP - 3043284..3044102 COG1291N
ytxE motS - 3042566..3043294 COG1360N

Operon evidence: Northern blotting (2.7 kb transcript); downstream genes are on the opposite strand
Reference: Lapidus A, et al. (1997), Terahara N, et al. (2006), Genbank AF008220
Comments: The readthrough terminator downstream of ccpA leads to a 1.1 kb monocistronic ccpA transcript.

Promoters

No Data

Terminator

Terminator sequence Absolute position Position from stop codon Free energy [kcal/mol] Downstream of
AAAAACGACCTCTTCGTAAAGGTCGTTTTTTACTTTGTTC
     >>>>>>        <<<<<<
3042560..3042579
-13..6
-9.1
ytxE
AGAGCAAGCTTCACCTTTATGGTGAATTCTTGCTTTTTTCA
          >>>>>     <<<<<
3044131..3044145
20..34
-9.0
ccpA
